Reaction: NADH (MNXM10) + ubiquinone-2 (MNXM723089) = ubiquinol-8 (MNXM191) + NAD(+) (MNXM8)
Not balanced or not checked.
Compounds:
- NADH (MNXM10; chebi:57945), C21H27N7O14P2, charge -2, SMILES NC(=O)C1=CN([C@@H]2O[C@H](COP(=O)([O-])OP(=O)([O-])OC[C@H]3O[C@@H](N4C=NC5=C4N=CN=C5N)[C@H](O)[C@@H]3O)[C@@H](O)[C@H]2O)C=CC1
- ubiquinone-2 (MNXM723089; chebi:46372), C19H26O4, charge 0, SMILES COC1=C(OC)C(=O)C(C/C=C(\C)CCC=C(C)C)=C(C)C1=O
- ubiquinol-8 (MNXM191; chebi:61682), C49H76O4, charge 0, SMILES COC1=C(O)C(C)=C(C/C=C(\C)CC/C=C(\C)CC/C=C(\C)CC/C=C(\C)CC/C=C(\C)CC/C=C(\C)CC/C=C(\C)CCC=C(C)C)C(O)=C1OC
- NAD(+) (MNXM8; chebi:57540), C21H26N7O14P2, charge -1, SMILES NC(=O)C1=CC=C[N+]([C@@H]2O[C@H](COP(=O)([O-])OP(=O)([O-])OC[C@H]3O[C@@H](N4C=NC5=C4N=CN=C5N)[C@H](O)[C@@H]3O)[C@@H](O)[C@H]2O)=C1

The same reaction in each source database:
- ModelSEED: NADH + H+ + Q = NAD + Ubiquinol-8

Names: NADH dehydrogenase (ubiquinone-8 ); NADH12

Source identifiers: ModelSEED rxn13857
MetaNetX MNXR144890
